EC 3.4.24.56: insulysin (BRENDA) (part 9 of 10)
Reaction: Degradation of insulin, glucagon and other polypeptides. No action on proteins

Protein in Mus musculus: Ide (Q8CGB9) (mouse, Omnibank B6.129) [Miller 2003]; enzyme-deficient strain [Song 2005b]; studied in [Hersh 2006, Leal 2006, Qiu 2006, Bulloj 2008, Zhao 2009, Hulse 2009, Kummer 2012]; transgenic mice with Alzheimer's disease-like neuropathology [Vepsaelaeinen 2008]; Ide (Q9JHR7) [Wei 2014, Hogan 2016, Durham 2015, Yang 2018, Deprez-Poulain 2015, Suire 2018]; Pitrm1 (Q8K411) [Guan 2015]
Natural substrates and products in Mus musculus: amyloid beta-peptide + H2O -> ? (degradation, role for insulysin in regulating amyloid beta peptide levels in the brain) [Hersh 2006]; insulin + H2O -> ? (degradation, insulin internalized into Hep-G2 cells is able cross-link with intracellular insulysin) [Hersh 2006]; amyloid beta-peptide + H2O -> ? (IDE is involved in clearance of amyloid-beta pepetide in the brain, enzyme deficiency may participate in the progression of Alzheimer's disease) [Leal 2006]; insulin + H2O -> ? (degradation) [Leal 2006]; amylin + H2O -> ? (degradation) [Qiu 2006]; amyloid beta-peptide + H2O -> ? (degradation) [Qiu 2006]; insulin + H2O -> ? (degradation, reduced insulin degradation leads to type 2 diabetes, regulation, overview) [Qiu 2006]; hyperinsulinemia is probably elevated through insulin's competition with amyloid beta-peptide for the enzyme, IDE deficiency might be involved in development of Alzheimer's disease, regulation, overview [Qiu 2006]; insulin + H2O -> insulin peptide fragments [Hulse 2009]; insulin + H2O -> ? [Wei 2014, Deprez-Poulain 2015, Suire 2018]; insulin + H2O -> ? (the enzyme is implicated in proteolysis of insulin) [Durham 2015]; insulin + H2O -> ? (the enzyme plays a critical role in both the proteolytic degradation and inactivation of insulin) [Yang 2018]; islet amyloid polypeptide + H2O -> ? (degradation of islet amyloid polypeptide in beta-cells) [Guan 2015]
Substrates and products in Mus musculus: amyloid-beta peptide + H2O -> ? [Miller 2003]; beta-endorphin + H2O -> gamma-endorphin + ? [Miller 2003]; insulin + H2O -> ? [Miller 2003, Durham 2015, Yang 2018]; 2-aminobenzoyl-GGFLRKHGQ-(N-(2,4-dinitrophenyl)ethylenediamine) + H2O -> ? [Song 2005b]; amyloid beta-peptide + H2O -> ? (degradation) [Hersh 2006, Leal 2006]; insulin + H2O -> ? (degradation) [Hersh 2006, Qiu 2006]; the enzyme is a neutral thiol metalloprotease with the active site sequence HEXXH [Qiu 2006]; insulin + H2O -> insulin peptide fragments (IDE uses the size and charge distribution of the catalytic chamber and structural flexibility of the substrates to selectively recognize and degrade insulin) [Hulse 2009]; the substrates often possess disulfide bonds that are involved in enzyme-substrate interactions, e.g. insulin possesses three disulfide bonds. The exosite interaction serves as a molecular tether allowing the proper positioning of the C-terminal end of the substrate to the catalytic site, exosite binding ligands can activate the enzyme, the exosite has regulatory function. IDE is an allosteric enzyme [Hulse 2009]; 2-aminobenzoyl-GGFLRKHGQ-ethylenediamine-2,4-dinitrophenyl + H2O -> 2-aminobenzoyl-GGFLR + KHGQ-ethylenediamine-2,4-dinitrophenyl [Kummer 2012]; amyloid beta peptide + H2O -> ? [Kummer 2012]; amyloid beta-peptide + H2O -> ? [Wei 2014]; [(7-methoxycoumarin-4-yl)acetyl]-RPPGFSAFK(Dnp)-OH + H2O => [(7-methoxycoumarin-4-yl)acetyl]-RPPGF + SAFK(Dnp)-OH [Yang 2018]; islet amyloid polypeptide + H2O -> ? (degradation of monomeric, but not oligomeric islet amyloid polypeptide in vitro) [Guan 2015]
Metals and ions in Mus musculus: Zn2+ (zinc metalloprotease) [Miller 2003]; Zn2+ (one Zn2+ bound at the active site, with the zinc-binding motif HXXEH) [Hersh 2006]; thiol (the enzyme is a neutral thiol metalloprotease requiring both free thiol and divalent cations for activity) [Qiu 2006]; Zn2+ (the enzyme is a neutral thiol metalloprotease requiring both free thiol and divalent cations for activity) [Qiu 2006]; Zn2+ (dependent on) [Hulse 2009]; Zn2+ (zinc metallopeptidase) [Guan 2015]; Zn2+ (zinc-metalloendopeptidase) [Suire 2018]
Activators (+) in Mus musculus: bradykinin (activation of reaction with substrate 2-aminobenzoyl-GGFLRKHGQ-(N-(2,4-dinitrophenyl)ethylenediamine) and amyloid beta-protein) [Song 2005b]; dynorphin A-17 (activation of reaction with substrate 2-aminobenzoyl-GGFLRKHGQ-(N-(2,4-dinitrophenyl)ethylenediamine) and amyloid beta-protein) [Song 2005b]; dynorphin B-13 (activation of reaction with substrate 2-aminobenzoyl-GGFLRKHGQ-(N-(2,4-dinitrophenyl)ethylenediamine) and amyloid beta-protein) [Song 2005b]; dynorphin B-9 (activation of reaction with substrate 2-aminobenzoyl-GGFLRKHGQ-(N-(2,4-dinitrophenyl)ethylenediamine) and amyloid beta-protein) [Song 2005b]; Insulin B-chain (activation of reaction with substrate 2-aminobenzoyl-GGFLRKHGQ-(N-(2,4-dinitrophenyl)ethylenediamine) and amyloid beta-protein) [Song 2005b]; fibrillar amyloid beta-peptide induces the enzyme in astrocytes through activation of a MAPK cascade via ERK1/2 [Leal 2006]; A23187 (calcium ionophore, increases extracellular IDE activity, but only under conditions that also elicit cytotoxicity) [Zhao 2009]
Inhibitors (-) in Mus musculus: cholesterol (membranes isolated from mouse brain with endogenous reduced levels of cholesterol due to targeted deletion of one seladin-I allele show a reduced amount of IDE) [Bulloj 2008]; 1,10-phenanthroline [Hulse 2009]; ATP (interacts via the phosphate moiety, inhibits IDE and shifts the oligomeric equilibrium promoting the transition from tetramer to dimer and from closed to open state) [Hulse 2009]; nitric oxide (incubation with NO donor Sin-1 results in a strong reduction of IDE activity. In vivo the activity of insulin-degrading enzyme is lowered in APP/PS1 mice, but not in APP/PS1/NOS2(-/-) mice) [Kummer 2012]; Ac-EWRFCGdPPECLYLVCG-NH2(Cys5-Cys10 disulfide) [Yang 2018]; Ac-EWRFCGGGdPPECLYLVCG-NH2(Cys5-Cys12-disulfide) [Yang 2018]; EALYLVCG-NH2 [Yang 2018]; EALYLVCGdPPFRWE-NH2 [Yang 2018]; EWRF-cyclo(DGdPPEDap)LYLVCG-NH2 [Yang 2018]; EWRF-cyclo(DGGGdPPEDap)LYLVCG-NH2 [Yang 2018]; EWRFdPPEALY-NH2 [Yang 2018]; EWRFdPPEALYLV-NH2 [Yang 2018]; EWRFGGEALYLVCG-NH2 [Yang 2018]; RFdPPEALY-NH2 [Yang 2018]; (S)-4-fluoro-N-((1-(4-(hydroxyamino)-1-(naphthalen-2-yl)-4-oxobutan-2-yl)-1H-1,2,3-triazol-4-yl)methyl)benzamide (i.e. BDM44768, catalytic site inhibitor, designed by kinetic target-guided synthesis. Selectively inhibits insulin-degrading enzyme. Crystallographic and small angle X-ray scattering analyses show that it locks insulin-degrading enzyme in a closed conformation. Acute treatment of mice with BDM44768 increases insulin signalling and impairs glucose tolerance in an insulin-degrading enzyme-dependent manner. The results casts doubt on the general usefulness of the inhibition of insulin-degrading enzyme catalytic activity to treat diabetes) [Deprez-Poulain 2015]; ACSWWSIHLCG [Suire 2018]; QSLPWCYPHCVT [Suire 2018]; QSLPWCYPHCVT-NH2 (the substrate contains two cysteine residues, which are predicted to form a disulfide bond that cyclizes the peptide, together with 2 proline residues. By virtue of its potency, stability, specificity for insulin-degrading enzyme, low cost of synthesis, and demonstrated ability to potentiate insulin-induced processes involved in wound healing and skin health, the inhibitor holds significant therapeutic and cosmetic potential for topical applications) [Suire 2018]; VHWDFRQW-NH2 [Suire 2018]; VHWDFRQWWQPS [Suire 2018]; VHWDFRQWWQPS-NH2 [Suire 2018]; WSPISGKFFQRF [Suire 2018]; WSPISGKFFQRF-NH2 [Suire 2018]
Ki in Mus musculus: 0.0008 mM for VHWDFRQWWQPS (pH and temperature not specified in the publication, substrate: insulin) [Suire 2018]; 0.0013 mM for VHWDFRQWWQPS-NH2 (pH and temperature not specified in the publication, substrate: insulin) [Suire 2018]; 0.0015 mM for WSPISGKFFQRF (pH and temperature not specified in the publication, substrate: insulin) [Suire 2018]; 0.0026 mM for WSPISGKFFQRF-NH2 (pH and temperature not specified in the publication, substrate: insulin) [Suire 2018]; 0.0037 mM for ACSWWSIHLCG (pH and temperature not specified in the publication, substrate: insulin) [Suire 2018]; 0.0039 mM for QSLPWCYPHCVT (pH and temperature not specified in the publication, substrate: insulin) [Suire 2018]; 0.0041 mM for QSLPWCYPHCVT-NH2 (pH and temperature not specified in the publication, substrate: insulin) [Suire 2018]; 0.007 mM for VHWDFRQW-NH2 (pH and temperature not specified in the publication, substrate: insulin) [Suire 2018]
IC50 in Mus musculus: 0.000022 mM for EWRF-cyclo(DGdPPEDap)LYLVCG-NH2 (pH 7.5, 23°C) [Yang 2018]; 0.000044 mM for EWRF-cyclo(DGGGdPPEDap)LYLVCG-NH2 (pH 7.5, 23°C) [Yang 2018]; 0.00006 mM for Ac-EWRFCGdPPECLYLVCG-NH2(Cys5-Cys10 disulfide) (pH 7.5, 23°C) [Yang 2018]; 0.000077 mM for Ac-EWRFCGGGdPPECLYLVCG-NH2(Cys5-Cys12-disulfide) (pH 7.5, 23°C) [Yang 2018]; 0.000086 mM for EWRFdPPEALYLV-NH2 (pH 7.5, 23°C) [Yang 2018]; 0.00017 mM for EALYLVCGdPPFRWE-NH2 (pH 7.5, 23°C) [Yang 2018]; 0.00023 mM for EALYLVCG-NH2 (pH 7.5, 23°C) [Yang 2018]; 0.0003 mM for EWRFGGEALYLVCG-NH2 (pH 7.5, 23°C) [Yang 2018]; 0.000601 mM for EWRFdPPEALY-NH2 (pH 7.5, 23°C) [Yang 2018]
KM in Mus musculus: with substrate 2-aminobenzoyl-GGFLRKHGQ-(N-(2,4-dinitrophenyl)ethylenediamine), enzyme exhibits allosteric kinetics [Song 2005b]
Specific activity in Mus musculus: quantitative enzyme expression analysis by comeptitive RT-PCR, age-related insulin degradation in trangenic mice, radiolabeled substrate, overview [Leal 2006]
Function in Mus musculus: physiological function (IDE is important in maintaining insulin levels) [Hulse 2009]; metabolism (inhibition of insulin-degrading enzyme does not increase islet amyloid deposition in vitro) [Hogan 2016]; physiological function (the enzyme is implicated in proteolysis of insulin) [Durham 2015]; physiological function (the enzyme plays a critical role in both the proteolytic degradation and inactivation of insulin) [Yang 2018]; metabolism (knockout and genetic studies link insulin-degrading enzyme to Alzheimer's disease and type-2 diabetes) [Deprez-Poulain 2015]; physiological function (the enzyme is involved in pathways that modulate short-term glucose homeostasis) [Deprez-Poulain 2015]; metabolism (overexpression of pitrilysin protects insulinoma cells from human islet amyloid polypeptide-induced apoptosis) [Guan 2015]
Expression in Mus musculus: down-regulated (tissue necrosis factor-alpha (10 ng/ml) decreases protein expression) [Wei 2014]; insulin does not regulate enzyme expression in hepatocytes [Wei 2014]; up-regulated (enzyme activity and protein level are increased in the liver of diet-induced obese mice. Pioglitazone (10 mg/kg/day) administration for 2 months significantly enhances the enzyme activity (75%), protein (180%) and mRNA expression (100%). Free fatty acid (palmitate, 0.3 mM) induces protein expression, but reduces the mRNA. Glucagon and forskolin (100 ng/ml) also induce protein expression) [Wei 2014]
Localisation in Mus musculus: cytosol (primarily) [Hersh 2006]; mitochondrion (a form of the enzyme derived from an alternative translational start site that can localize to mitochondria) [Hersh 2006]; peroxisome [Hersh 2006, Qiu 2006, Hulse 2009]; cytosol [Qiu 2006]; extracellular [Qiu 2006]; plasma membrane [Qiu 2006]; rough endoplasmic reticulum [Qiu 2006]; cytosol (cytosolic enzyme shows a longer half-life compared with the detergent-resistant membrane-associated form) [Bulloj 2008]; membrane (cytosolic enzyme shows a longer half-life compared with the detergent-resistant membrane-associated form. The detergent-resistant membrane-associated enzyme co-localizes with amyloid beta. Distribution and activity is sensitive to manipulation of lipid composition in vitro and in vivo. Membranes isolated from mouse brain with endogenous reduced levels of cholesterol due to targeted deletion of one seladin-I allele show a reduced amount of IDE) [Bulloj 2008]; extracellular (IDE secretion is unaffected by the classical secretion inhibitors brefeldin A, monensin, or nocodazole. IDE secretion is similarly unaffected by multiple stimulators of protein secretion, including glyburide and 3'-O-(4-benzoyl)benzoyl-ATP) [Zhao 2009]; cell surface [Hulse 2009]; cytosol (mainly) [Hulse 2009]; endosome [Hulse 2009]; extracellular (secreted) [Hulse 2009]; mitochondrion [Hulse 2009, Guan 2015]
Source tissue in Mus musculus: brain (in enzyme-deficient strain, accumulation of amyloid beta-protein) [Song 2005b]; brain [Hersh 2006, Qiu 2006, Kummer 2012]; insulysin activity declines with aging in the hippocampus of a mouse model of Alzheimers disease [Hersh 2006]; astrocyte (primary) [Leal 2006]; brain (mutant brains expressing the Swedish mutant precursor of amyloid beta-peptide, enzyme level, activity and distribution, immunohistochemic analysis, overview) [Leal 2006]; liver [Qiu 2006, Wei 2014]; ubiquitous tissue expression [Qiu 2006]; muscle [Qiu 2006]; testis [Qiu 2006]; brain (membranes isolated from mouse brain with endogenous reduced levels of cholesterol due to targeted deletion of one seladin-I allele show a reduced amount of IDE) [Bulloj 2008]; N2aEGFP cell (N2a cells stably expressing the vector pEGFP) [Bulloj 2008]; N2aSW cell (N2a cells stably expressing human amyloid prepcursor protein Swedish mutation) [Bulloj 2008]; Neuro-2a cell (neuroblastoma cell) [Bulloj 2008]; hepatocyte [Zhao 2009]; cerebral cortex (after the development of first amyloid beta plaques in brain of transgenic mice with alzheimer's disease-like neuropathology, cortical mRNAand protein levels of IDE are significantly up-regulated in the transgenic mice compared to their non-transgenic littermates. Up-regulation of IDE mRNA-levels occurrs in parallel with increased amyloid beta40 and amyloid beta42 production. A significant positive correlation is observed between protein levels of IDE and full-length amyloid precursor protein in the cerebral cortex) [Vepsaelaeinen 2008]; Hepa-1c1c7 cell [Wei 2014]; skin fibroblast [Suire 2018]
Variants in Mus musculus: Tg3576 transgenic mice express the Swedish mutant of amyloid beta-peptide, the expression and activity of IDE in the transgenic mice is increased with age around plaques as a component of astrocyte activation due to amyloid beta-peptide-triggered inflammation in contrast to the behaviour in Alzheimer mice, overview [Leal 2006]; IDE knockout mice show decreased insulin degradation and associated hyperinsulinemia [Hulse 2009]
Subunits in Mus musculus: monomer (1 * 110000, about) [Hersh 2006]; the two domains of the monomer form a crypt to enclose the substrate and prevent entry or escape of the substrates [Hulse 2009]; oligomer (monomeric IDE is composed of two domains, N- and C-terminal domain, of about 55000 Da, can occur as tetramer or dimer) [Hulse 2009]; x * 118000, SDS-PAGE [Wei 2014]
Molecular weight in Mus musculus: 110000-115000 Da (SDS-PAGE) [Miller 2003]; 113000 Da (Western blot) [Miller 2003]; 110000 Da (about) [Hersh 2006]; 110000 Da [Hulse 2009]; 118000 Da (x * 118000, SDS-PAGE) [Wei 2014]
pH optimum in Mus musculus: 7 (assay at) [Leal 2006]; 7.5 (assay at) [Kummer 2012]
Temperature optimum in Mus musculus: 37 °C (assay at) [Leal 2006]; 30 °C (assay at) [Kummer 2012]
Cloning in Mus musculus: a form of the enzyme derived from an alternative translational start site that can localize to mitochondria instead of the cytosol [Hersh 2006]; genotyping, IDE shows a large genetic variability [Hulse 2009]; recombinantly expressed [Kummer 2012]; expression in Escherichia coli [Durham 2015]
Application in Mus musculus: medicine (inverse correlation between insulysin activity levels and brain Abeta peptide levels suggest that modulation of insulysin activity may alter the risk for Alzheimer's disease) [Miller 2003]; medicine (after the development of first amyloid beta plaques in brain of transgenic mice with alzheimer's disease-like neuropathology, cortical mRNAand protein levels of IDE are significantly up-regulated in the transgenic mice compared to their non-transgenic littermates. Up-regulation of IDE mRNA-levels occurrs in parallel with increased amyloid beta40 and amyloid beta42 production. A significant positive correlation is observed between protein levels of IDE and full-length amyloid precursor protein in the cerebral cortex) [Vepsaelaeinen 2008]; medicine (peptide inhibitors cand function as potentially meaningful candidates for the development of type-2 diabetes therapeutics) [Yang 2018]
Names used in Mus musculus: IDE [Miller 2003, Hersh 2006, Leal 2006, Qiu 2006, Hulse 2009, Kummer 2012, Wei 2014, Durham 2015, Deprez-Poulain 2015, Suire 2018]; insulin degrading enzyme [Hersh 2006, Yang 2018]; Insulin-degrading enzyme [Leal 2006, Qiu 2006, Hulse 2009, Wei 2014, Hogan 2016, Durham 2015, Deprez-Poulain 2015, Suire 2018]; Insulinase [Hulse 2009]; IDE belongs to the family of cryptidases [Hulse 2009]; Insulysin [Kummer 2012]

Protein in Drosophila melanogaster: studied in [Becker 1995, Rawlings 1991b, Perlman 1993, Authier 1994, Duckworth 1989]; Kc cells [Garcia 1988]; fruit fly [Kurochkin 2001]; Ide (P22817) [Galagovsky 2014]
Natural substrates and products in Drosophila melanogaster: insulin + H2O -> ? (implicated in the process of membrane fusion and cell development) [Becker 1995]; insulin + H2O -> ? (insulin degradation) [Becker 1995]; insulin + H2O -> ? (the enzyme may play a general role in hormone metabolism and cellular regulation) [Becker 1995]; insulin + H2O -> ? (insulin degrading enzyme is unlikely to be the relevant enzyme for endosomal proteolysis of internalized insulin in liver parenchyma) [Authier 1994]; insulin + H2O -> ? (important role in the metabolism of insulin) [Garcia 1988]
Substrates and products in Drosophila melanogaster: Atrial natriuretic factor + H2O -> ? [Becker 1995]; Glucagon + H2O -> Hydrolyzed glucagon [Becker 1995]; Insulin + H2O -> Hydrolyzed insulin [Becker 1995, Rawlings 1991b, Perlman 1993, Authier 1994]; Oxidatively damaged hemoglobin + H2O -> ? [Becker 1995]; Transforming growth factor + H2O -> ? [Becker 1995]; Insulin + H2O -> Hydrolyzed insulin (not: individual A and B-chains of insulin) [Garcia 1988]; Insulin + H2O -> Hydrolyzed insulin (equine) [Garcia 1988]; Insulin growth factor II + H2O -> ? [Garcia 1988]; insulin-like growth factor I [Garcia 1988]; Insulin + H2O -> Hydrolyzed insulin (Drosophila and rat enzyme cleave the A-chain of intact insulin between residues A13-A14 and A14-A15) [Duckworth 1989]; Insulin + H2O -> Hydrolyzed insulin (the Drosophila enzyme cleaves the B-chain of intact insulin at B10-B11, B14-B15, B16-B17 and B25-B26) [Duckworth 1989]; insulin + H2O -> ? [Kurochkin 2001]
Metals and ions in Drosophila melanogaster: potential metal ligands [Rawlings 1991b]; Zn2+ (zinc metallomeptidase) [Kurochkin 2001]
Inhibitors (-) in Drosophila melanogaster: sulfhydryl-modifying reagents (Drosophila, human and rat enzyme inhibited, bacterial enzyme not) [Becker 1995]; not: the enzyme is inhibited by cysteine protease inhibitors as well as metalloprotease inhibitors [Perlman 1993]; bacitracin [Garcia 1988]; not: aprotinin; not: pancreatic trypsin inhibitor [Garcia 1988]; NEM [Garcia 1988]; PCMB [Garcia 1988]
KM in Drosophila melanogaster: 0.000003 mM for Insulin (procine substrate) [Garcia 1988]
Specific activity in Drosophila melanogaster: assay methods [Becker 1995]
Function in Drosophila melanogaster: malfunction (loss of enzyme function favors insulin resistance, a hallmark of diabetes mellitus type II. Down-regulation of the enzyme provokes reduction of tissue growth and sensitizes developmental timing and metabolism to high-sucrose diets) [Galagovsky 2014]; metabolism (the enzyme can modulate Drosophila insulin-like peptide 2 levels, thereby restricting activation of the phosphatidylinositol-3-phosphate kinase pathway and promoting activation of Drosophila forkhead box, subgroup O transcription factor) [Galagovsky 2014]; physiological function (the enzyme provokes growth reduction mediated by the phosphatidylinositol-3-phosphate kinase pathway in a cell-autonomous manner) [Galagovsky 2014]
Localisation in Drosophila melanogaster: cytosol [Authier 1994, Garcia 1988, Kurochkin 2001]; peroxisome (cloned cDNAs of insulin degrading enzyme (human, rat and Drosophila melanogaster) reveal a deduced classical peroxisomal targeting sequence A/SKL at their carboxyl termini, this may account for the peroxisomal location of the enzyme) [Authier 1994]; peroxisome [Kurochkin 2001]; cytoplasm [Galagovsky 2014]; plasma membrane [Galagovsky 2014]
Source tissue in Drosophila melanogaster: liver [Rawlings 1991b]; Kc cell [Garcia 1988]; adult (highest expression in male adults) [Galagovsky 2014]; body wall [Galagovsky 2014]; brain [Galagovsky 2014]; fat body (highest expression) [Galagovsky 2014]; gut [Galagovsky 2014]; imaginal disc [Galagovsky 2014]; larva [Galagovsky 2014]; pupa [Galagovsky 2014]; salivary gland [Galagovsky 2014]
Subunits in Drosophila melanogaster: monomer (1 * 110000, Drosophila melanogaster, SDS-PAGE) [Garcia 1988]
Molecular weight in Drosophila melanogaster: amino acid sequence [Rawlings 1991b]; 110000 Da (Drosophila melanogaster, gel filtration) [Garcia 1988]
pH optimum in Drosophila melanogaster: 7-8 [Garcia 1988]
pH range in Drosophila melanogaster: 6.5-8.5 (pH 6.5: about 30% of activity maximum, pH 8.5: about 60% of activity maximum) [Garcia 1988]
Temperature optimum in Drosophila melanogaster: 37 °C (assay at) [Garcia 1988]
Cloning in Drosophila melanogaster: Drosophila melanogaster [Becker 1995]; Eimeria bovis [Becker 1995]; human [Becker 1995]; cDNA cloned and expressed [Kurochkin 2001]
Names used in Drosophila melanogaster: ADE [Kurochkin 2001]; amyloid degrading enzyme [Kurochkin 2001]; IDE [Kurochkin 2001, Galagovsky 2014]; insulin degrading enzyme [Kurochkin 2001]; Insulin-degrading enzyme [Galagovsky 2014]

Protein in Sus scrofa: studied in [Werlen 1994, Mannor 1984, Yokono 1981]
Substrates and products in Sus scrofa: Fragment of cytochrome c + H2O -> Hydrolyzed fragment of cytochrome c (Ile81-Glu108; product: cleavage at Tyr97-Leu98 bond) [Werlen 1994]; Insulin + H2O -> Hydrolyzed insulin [Werlen 1994, Mannor 1984]; preference for small substrates 2000-6000 MW [Werlen 1994]; Tryptic fragment of bovine serum albumin + H2O -> Hydrolyzed tryptic fragment of bovine serum albumin (Leu503-Lys518; product: cleaved at Phe506-His507) [Werlen 1994]; Glucagon + H2O -> Hydrolyzed glucagon [Yokono 1981]; Insulin + H2O -> Hydrolyzed insulin (not: individual A and B-chains of insulin) [Yokono 1981]
Metals and ions in Sus scrofa: Ca2+ (activates) [Werlen 1994]; Mg2+ (activates) [Werlen 1994]
Inhibitors (-) in Sus scrofa: 1,10-phenanthroline [Werlen 1994]; bacitracin [Werlen 1994]; Co2+ [Werlen 1994]; Cu2+ [Werlen 1994]; EDTA [Werlen 1994]; Fragment of cytochrome c [Werlen 1994]; Mn2+ [Werlen 1994]; not: benzamidine; not: bestatine; not: phenylmethanesulfonyl fluoride [Werlen 1994]; NEM [Werlen 1994]; Ni2+ [Werlen 1994]; Tryptic fragment of bovine serum albumin [Werlen 1994]; Zn2+ [Werlen 1994]; Proinsulin (competitive) [Yokono 1981]
KM in Sus scrofa: no relation between Km and the chemical dissimilarity between bovine insulin and endogenous insulin of the species [Mannor 1984]; 0.00025-0.00065 mM for Insulin (Km is species-dependent) [Mannor 1984]; 0.00007 mM for Insulin [Yokono 1981]
Source tissue in Sus scrofa: skeletal muscle [Werlen 1994, Yokono 1981]
Subunits in Sus scrofa: x * 110000, pig, SDS-PAGE [Werlen 1994]; x * 60000, pig, SDS-PAGE [Yokono 1981]
Molecular weight in Sus scrofa: 110000 Da (x * 110000, pig, SDS-PAGE) [Werlen 1994]; 60000 Da (x * 60000, pig, SDS-PAGE) [Yokono 1981]; 135000 Da (pig, gel filtration) [Yokono 1981]

Protein in Xenopus laevis: studied in [Chou 2009]
Natural substrates and products in Xenopus laevis: insulin + H2O -> insulin peptide fragments [Chou 2009]; IDE interacts with vimentin and nestin, vimentin binds IDE with a higher affinity than nestin in vitro. A nestin tail fragment interacts with insulin-degrading enzyme in Xenopus egg extracts, overview. The interaction between vimentin and IDE is enhanced by vimentin phosphorylation at Ser55, the interaction between nestin and IDE is phosphorylation-independent. Nestin-mediated disassembly of vimentin IFs generates a structure capable of sequestering and modulating the activity of IDE, overview [Chou 2009]
Substrates and products in Xenopus laevis: peptide V + H2O -> ? (a bradykinin-mimetic fluorogenic peptide substrate V) [Chou 2009]
Activators (+) in Xenopus laevis: nestin (insulin degradation activity of IDE is suppressed by about 50% by either nestin or phosphorylated vimentin, while the cleavage of bradykinin-mimetic peptide by IDE is increased 2 to 3fold) [Chou 2009]; phosphorylated vimentin (insulin degradation activity of IDE is suppressed by about 50% by either nestin or phosphorylated vimentin, while the cleavage of bradykinin-mimetic peptide by IDE is increased 2 to 3fold) [Chou 2009]
Inhibitors (-) in Xenopus laevis: nestin (insulin degradation activity of IDE is suppressed by about 50% by either nestin or phosphorylated vimentin, while the cleavage of bradykinin-mimetic peptide by IDE is increased 2 to 3fold) [Chou 2009]; phosphorylated vimentin (insulin degradation activity of IDE is suppressed by about 50% by either nestin or phosphorylated vimentin, while the cleavage of bradykinin-mimetic peptide by IDE is increased 2 to 3fold) [Chou 2009]
Localisation in Xenopus laevis: cytosol [Chou 2009]; soluble [Chou 2009]
Source tissue in Xenopus laevis: oocyte [Chou 2009]
Subunits in Xenopus laevis: x * 105000, SDS-PAGE [Chou 2009]
Molecular weight in Xenopus laevis: 105000 Da (x * 105000, SDS-PAGE) [Chou 2009]
pH optimum in Xenopus laevis: 7.4 (assay at) [Chou 2009]
Temperature optimum in Xenopus laevis: 37 °C (assay at) [Chou 2009]
Purification in Xenopus laevis: native enzyme from oocytes [Chou 2009]
Names used in Xenopus laevis: IDE [Chou 2009]; Insulin-degrading enzyme [Chou 2009]

References:
[Becker 1995] Becker, A.B.; Roth, R.A. Insulysin and pitrilysin: insulin-degrading enzymes of mammals and bacteria (1995), Methods Enzymol., 248, 693-703.
[Werlen 1994] Werlen, R.C.; Offord, R.E.; Rose, K. Preparation and characterization of novel substrates of insulin proteinase (EC 3.4.99.45) (1994), Biochem. J., 302, 907-911.
[Rawlings 1991b] Rawlings, N.D.; Barrett, A.J. Potential metal ligands in the insulinase superfamily of endopeptidases (1991), Biochem. Soc. Trans., 19, 289S.
[Perlman 1993] Perlman, R.K.; Gehm, B.D.; Kuo, W.L.; Rosner, M.R. Functional analysis of conserved residues in the active site of insulin-degrading enzyme (1993), J. Biol. Chem., 268, 21538-21544.
[Authier 1994] Authier, F.; Rachubinski, R.A.; Posner, B.I.; Bergeron, J.M. Endosomal proteolysis of insulin by an acidic thiol metalloprotease unrelated to insulin degrading enzyme (1994), J. Biol. Chem., 269, 3010-3016.
[Garcia 1988] Garcia, J.V.; Fenton, B.W.; Rosner, M.R. Isolation and characterization of an insulin-degrading enzyme from Drosophila melanogaster (1988), Biochemistry, 27, 4237-4244.
[Duckworth 1989] Duckworth, W.C.; Garcia, J.V.; Liepnieks, J.J.; Hamel, F.G.; Hermodson, M.A.; Frank, B.H.; Rosner, M.R. Drosophila insulin degrading enzyme and rat skeletal muscle insulin protease cleave insulin at similar sites (1989), Biochemistry, 28, 2471-2477.
[Mannor 1984] Mannor, G.; Movsas, B.; Yalow, R.S. Characterization of insulinase from mammalian and non-mammalian livers (1984), Life Sci., 34, 1341-1345.
[Yokono 1981] Yokono, K.; Imamura, Y.; Shii, K.; Sakai, H.; Baba, S. Purification and characterization of insulin-degrading enzyme from pig skeletal muscle (1981), Endocrinology, 108, 1527-1532.
[Miller 2003] Miller, B.C.; Eckman, E.A.; Sambamurti, K.; Dobbs, N.; Chow, K.M.; Eckman, C.B.; Hersh, L.B.; Thiele, D.L. Amyloid-beta peptide levels in brain are inversely correlated with insulysin activity levels in vivo (2003), Proc. Natl. Acad. Sci. USA, 100, 6221-6226.
[Kurochkin 2001] Kurochkin, I.V. Insulin-degrading enzyme: embarking on amyloid destruction (2001), Trends Biochem. Sci., 26, 421-425.
[Song 2005b] Song, E.S.; Hersh, L.B. Insulysin: an allosteric enzyme as a target for Alzheimers disease (2005), J. Mol. Neurosci., 25, 201-206.
[Hersh 2006] Hersh, L.B. The insulysin (insulin degrading enzyme) enigma (2006), Cell. Mol. Life Sci., 63, 2432-2434.
[Leal 2006] Leal, M.C.; Dorfman, V.B.; Gamba, A.F.; Frangione, B.; Wisniewski, T.; Castano, E.M.; Sigurdsson, E.M.; Morelli, L. Plaque-associated overexpression of insulin-degrading enzyme in the cerebral cortex of aged transgenic tg2576 mice with Alzheimer pathology (2006), J. Neuropathol. Exp. Neurol., 65, 976-987.
[Qiu 2006] Qiu, W.Q.; Folstein, M.F. Insulin, insulin-degrading enzyme and amyloid beta-peptide in Alzheimers disease: review and hypothesis (2006), Neurobiol. Aging, 27, 190-198.
[Bulloj 2008] Bulloj, A.; Leal, M.C.; Surace, E.I.; Zhang, X.; Xu, H.; Ledesma, M.D.; Castano, E.M.; Morelli, L. Detergent resistant membrane-associated IDE in brain tissue and cultured cells: relevance to Abeta and insulin degradation (2008), Mol. Neurodegener., 3, 22.
[Zhao 2009] Zhao, J.; Li, L.; Leissring, M.A. Insulin-degrading enzyme is exported via an unconventional protein secretion pathway (2009), Mol. Neurodegener., 4, 04.
[Vepsaelaeinen 2008] Vepsaelaeinen, S.; Hiltunen, M.; Helisalmi, S.; Wang, J.; van Groen, T.; Tanila, H.; Soininen, H. Increased expression of Abeta degrading enzyme IDE in the cortex of transgenic mice with Alzheimers disease-like neuropathology (2008), Neurosci. Lett., 438, 216-220.
[Chou 2009] Chou, Y.H.; Kuo, W.L.; Rosner, M.R.; Tang, W.J.; Goldman, R.D. Structural changes in intermediate filament networks alter the activity of insulin-degrading enzyme (2009), FASEB J., 23, 3734-3742.
[Hulse 2009] Hulse, R.E.; Ralat, L.A.; Wei-Jen, T. Structure, function, and regulation of insulin-degrading enzyme (2009), Vitam. Horm., 80, 635-648.
[Kummer 2012] Kummer, M.P.; Huelsmann, C.; Hermes, M.; Axt, D.; Heneka, M.T. Nitric Oxide Decreases the Enzymatic Activity of Insulin Degrading Enzyme in APP/PS1 Mice (2012), J. Neuroimmune Pharmacol., 7, 165-172.
[Galagovsky 2014] Galagovsky, D.; Katz, M.; Acevedo, J.; Sorianello, E.; Glavic, A.; Wappner, P. The Drosophila insulin-degrading enzyme restricts growth by modulating the PI3K pathway in a cell-autonomous manner (2014), Mol. Biol. Cell, 25, 916-924.
[Wei 2014] Wei, X.; Ke, B.; Zhao, Z.; Ye, X.; Gao, Z.; Ye, J. Regulation of insulin degrading enzyme activity by obesity-associated factors and pioglitazone in liver of diet-induced obese mice (2014), PLoS ONE, 9, e95399.
[Hogan 2016] Hogan, M.F.; Meier, D.T.; Zraika, S.; Templin, A.T.; Mellati, M.; Hull, R.L.; Leissring, M.A.; Kahn, S.E. Inhibition of insulin-degrading enzyme does not increase islet amyloid deposition in vitro (2016), Endocrinology, 157, 3462-3468 .
[Durham 2015] Durham, T.B.; Toth, J.L.; Klimkowski, V.J.; Cao, J.X.; Siesky, A.M.; Alexander-Chacko, J.; Wu, G.Y.; Dixon, J.T.; McGee, J.E.; Wang, Y.; Guo, S.Y.; Cavitt, R.N.; Schindler, J.; Thibodeaux, S.J.; Calvert, N.A.; Coghlan, M.J.; Sindelar, D.K.; Christe, M.; Kiselyov, V.V.; Michael, M.D.; Sloop, K.W. Dual exosite-binding inhibitors of insulin-degrading enzyme challenge its role as the primary mediator of insulin clearance in vivo (2015), J. Biol. Chem., 290, 20044-20059 .
[Yang 2018] Yang, D.; Qin, W.; Shi, X.; Zhu, B.; Xie, M.; Zhao, H.; Teng, B.; Wu, Y.; Zhao, R.; Yin, F.; Ren, P.; Liu, L.; Li, Z. Stabilized beta-hairpin peptide inhibits insulin degrading enzyme (2018), J. Med. Chem., 61, 8174-8185 .
[Deprez-Poulain 2015] Deprez-Poulain, R.; Hennuyer, N.; Bosc, D.; Liang, W.G.; Enee, E.; Marechal, X.; Charton, J.; Totobenazara, J.; Berte, G.; Jahklal, J.; Verdelet, T.; Dumont, J.; Dassonneville, S.; Woitrain, E.; Gauriot, M.; Paquet, C.; Duplan, I.; Hermant, P.; Cantrelle, F.X.; Sevin, E.; Culot, M.; Landry, V.; Herl, H.e.r.l.e. Catalytic site inhibition of insulin-degrading enzyme by a small molecule induces glucose intolerance in mice (2015), Nat. Commun., 6, 8250 .
[Guan 2015] Guan, H.; Chow, K.M.; Song, E.; Verma, N.; Despa, F.; Hersh, L.B. The Mitochondrial peptidase pitrilysin degrades islet amyloid polypeptide in beta-cells (2015), PLoS ONE, 10, e0133263 p.
[Suire 2018] Suire, C.N.; Nainar, S.; Fazio, M.; Kreutzer, A.G.; Paymozd-Yazdi, T.; Topper, C.L.; Thompson, C.R.; Leissring, M.A. Peptidic inhibitors of insulin-degrading enzyme with potential for dermatological applications discovered via phage display (2018), PLoS ONE, 13, e0193101 .